# (GlcN)1 (Ino(acyl)-P)1 (Man)4 (EtN)2 (P)2
KEGG glycan G00141

## Properties
- Composition: (GlcN)1 (Ino(acyl)-P)1 (Man)4 (EtN)2 (P)2

## Reactions
- Phosphatidylethanolamine + G00140 <=> 1,2-Diacyl-sn-glycerol + G00141 (R05923, EC 2.7.-.-)
- Phosphatidylethanolamine + G00141 <=> 1,2-Diacyl-sn-glycerol + G00151 (R05924, EC 2.7.-.-)

## Pathways
- Glycosylphosphatidylinositol (GPI)-anchor biosynthesis (map00563)
- Metabolic pathways (map01100)

## Cross-references
- GlyTouCan: G96147ST
- JCGGDB: JCGG-STR007919
